Pathway figure: Glia unglued: How signals from the extracellular matrix regulate the development of myelinating glia
Paper: Glia unglued: How signals from the extracellular matrix regulate the development of myelinating glia. Holly Colognato, et al. Dev Neurobiol. ;71(11):924-955. PMC5679221, F1
Candidate Homo sapiens genes, from OCR of the figure and alias matching: CDC42, RAC1, ILK, RHOA, FYN

Caption: Schwann cell laminins influence multiple cellular events that are necessary for normal Schwann cell development, including survival, proliferation, radial sorting, and myelin wrapping. Laminin β1-subunit containing integrin receptors (here, primarily α6β1) influence the PI3K/Akt pathway by way of ILK to promote Schwann cell survival. Laminins also influence proliferation downstream of FAK and cdc42, although it remains unclear which laminin receptor(s) may be responsible for this effect. Laminin-regulated integrin signaling critically modulates ILK activity, the PI3K pathway, and small Rho family GTPases (activating Rac1 and suppressing RhoA), to control the complex axon-glial interactions that mediate radial sorting. Finally, integrins influence myelin wrapping itself, at least in part by enhancing the activities of the PI3K/Akt pathway, Rac1, and cdc42. Dystroglycan also contributes positively to myelin wrapping but the signaling effectors remain unknown. Dystroglycan, together with α6β4 integrin, is necessary for myelin stability, although the downstream signaling pathways required for myelin maintenance remain unknown.
